Organisms with evidence: Allium aflatunense, Allium altaicum, Allium altyncolicum, Allium ampeloprasum, Allium ascalonicum, Allium cepa, Allium chinense, Allium fistulosum, Allium nutans, Allium ochotense, Allium sativum, Allium schoenoprasum, Allium ursinum, Allium victorialis
Source: PlantCyc 17.0

Reactions in order:
1. glutathione + a methylated methyl acceptor => S-methylglutathione + a demethylated methyl acceptor (EC 2.1.1)
   no enzyme is linked to this step in the database
2. S-methylglutathione + H2O => γ-L-glutamyl-(S)-methyl-L-cysteine + glycine (EC 3.4.16)
   no enzyme is linked to this step in the database
3. γ-L-glutamyl-(S)-methyl-L-cysteine + H2O => L-glutamate + S-methyl-L-cysteine (EC 3.4.11.7)
   no enzyme is linked to this step in the database
4. S-methyl-L-cysteine + dioxygen + H2O => methiin + hydrogen peroxide
   no enzyme is linked to this step in the database
5. methiin => methanesulfenate + 2-aminoprop-2-enoate (EC 4.4.1.4)
   enzyme: methliin lyase [Allium cepa], encoded by ALLASA1; evidence: PMID 1385120. Note: A cDNA clone was isolated from shallot Allium cepa shoots. The cDNA was recombinantly expressed in E.coli and the molecular weight of the protein was determined at 51.2 kDa. The protein was shown to catalyze the synthesis fo allicin.
   enzyme: methliin lyase [Allium sativum], encoded by G-10276; evidence: PMID 17174334, 7979352. Note: Even though the degradation of allium organosulfur compounds occurs mainly in bulbs, the garlic allinase enzyme has been purified from leaves as well as bulbs. The enzyme from Allium sativum (garlic) was purified to homogeneity. The molecular weight of the protein was determined at 90 kDa. After SDS-PAGE the alliinase subunit molecular weight was 51.4 kDa indicating a homodimeric protein. Allinases require pyridoxal 5'-phosphate as a cofactor. Following cofactor binding the enzyme was able to convert alliin to allylsulfenate, Using amino acid sequence from the purified protein, a cDNA clone was isolated from a garlic bulb library. The cDNA was recombinantly expressed in Xenopus oocytes, yielding a 50 kDa protein interacting with alliinase antibodies. The gene was strongly expressed in bulbs, with lower expression in leaves and none in the roots.
   enzyme: methiin lyase [Allium cepa], encoded by cysteine sulfoxide lyase; evidence: PMID 10759524. Note: A cDNA clone was isolated from onion Allium cepa root. The cDNA was recombinantly expressed and the molecular weight of the protein was detrmined at 56.5 kDa. The protein was shown to have both cysteine lyase as well as cysteine sulfoxide lyase activities. The protein catalyzed the conversion of sulfoxides substrates methiin, ethiin and propiin as well as L-cysteine and S-methyl-L-cysteine, unlike other alliinases from Allium which are inactive against L-cysteine.
6. methanesulfenate => dimethyl thiosulfinate + H2O (spontaneous)
7. 2-aminoprop-2-enoate + H2O => pyruvate + ammonium (spontaneous)

Genes (3): ALLASA1, G-10276, cysteine sulfoxide lyase

The pathway described above is: methiin metabolism

Identifier: PWY-7614
Pathway class: Sulfur-Containing Secondary Compound Biosynthesis
Linked pathways: glutathione -> glutathione biosynthesis
Expected taxonomic range: Allioideae
References: PMID 16010345, 21905712, 10691652, 9799098

Summary:
General Background Plants belonging to the Allioideae family have been valued both for flavor and medicinal purposes throughout the world. The domestic Alliums (such as onion, garlic, chives and leek) contain high concentrations of organic sulfur compounds especially in their bulbs and leaves. These compounds consist mostly of S-alkyl-L-cysteine S-oxides such as alliin, (+)-trans-isoalliin, and methiin, as well as γ-glutamyl peptides (together these compounds make up over 70% of the total sulfur in garlic ). These compounds, which are found in the cytoplasm, are produced constitutively. The S-alkyl cysteine S-oxides are substrates for the alliinase enzymes (EC 4.4.1.4, alliin lyase), which convert them to S-alkylsulfenates. However, the enzymes are kept in vacuoles, and are thus sequestered from their substrates [PMID 19463015]. Only when the tissue is injured, the alliinase enzymes are released from the vaculoes and interact with their substrates, producing S-alkylsulfenates. [PMID 16010345]. Once formed, S-alkylsulfenates are very active and tend to condense spontaneously, forming thiosulfinates [PMID 21905712]. Depending on the Allium species, and under differing conditions, the thiosulfinates can decompose to form additional sulfur constituents including diallyl, methyl allyl, and diethyl mono-, di-, tri-, tetra-, penta-, and hexasulfides, vinyldithiins, and (E)- and (Z)-ajoene [PMID 16010345]. In some species, dedicated enzymes commonly known as "lachrymatory-factor synthases" act on the S-alkylsulfenates rapidly, before they condense, producing volatile compounds that cause the eyes of animals to tear (lachrymatory factors) - a further defense mechanism against herbivory. About This Pathway Methiin is a major S-alkyl-L-cysteine S-oxide found in all members of the domesticated Allioideae. For example, it comprises 97% of the total S-alkyl-L-cysteine S-oxides in Allium aflatunense and 60% in Allium ursinum (wild garlic) [PMID 10691652]. The path leading to methiin biosynthesis is still speculative. Two possible routes that may coexist have been suggested - one from serine and allyl thiol, and the other from γ glutamyl peptides (shown here) [PMID 15652575, 16010345]. Like other S-alkyl-L-cysteine S-oxides, methiin is a substrate for the allinase enzyme [PMID 9799098]. Sequestration of the enzyme and substrate to the vacuoles and cell cytoplasm, respectively, prevents interaction in undisturbed tissue. However, upon tissue injury the enzyme and substrate come into contact and methiin is converted to methanesulfenate, which condenses spontaneously with other S-alkylsulfenates to form thiosulfinate compounds [PMID 16010345].
